Reactions of EC class 3.4.18 outside named pathways (BKMS-react)

1. cathepsin X substrate + H2O = peptide + L-amino acid
   enzyme: cathepsin X (EC 3.4.18.1)
   note: natural substrates, generic
   ids: MetaCyc 3.4.18.1-RXN